MNXR130323: reaction in the MetaNetX namespace

Reaction: acetyl-CoA + tobramycin = N6'-Acetyltobramycin + CoA
Not balanced or not checked.
Compounds:
- acetyl-CoA (MNXM1104266; chebi:57288), C23H34N7O17P3S, charge -4, SMILES CC(=O)SCCNC(=O)CCNC(=O)[C@H](O)C(C)(C)COP(=O)([O-])OP(=O)([O-])OC[C@H]1O[C@@H](N2C=NC3=C2N=CN=C3N)[C@H](O)[C@@H]1OP(=O)([O-])[O-]
- tobramycin (MNXM95926; chebi:73678), C18H42N5O9, charge 5, SMILES [NH3+]C[C@H]1O[C@H](O[C@H]2[C@H](O)[C@@H](O[C@H]3O[C@H](CO)[C@@H](O)[C@H]([NH3+])[C@H]3O)[C@H]([NH3+])C[C@@H]2[NH3+])[C@H]([NH3+])C[C@@H]1O
- N6'-Acetyltobramycin (MNXM168650; sabiorkM:26278)
- CoA (MNXM727276; chebi:57287), C21H32N7O16P3S, charge -4, SMILES CC(C)(COP(=O)([O-])OP(=O)([O-])OC[C@H]1O[C@@H](N2C=NC3=C2N=CN=C3N)[C@H](O)[C@@H]1OP(=O)([O-])[O-])[C@@H](O)C(=O)NCCC(=O)NCCS
EC numbers: 2.3.1

The same reaction in each source database:
- SABIO-RK 11225: Acetyl-CoA + Tobramycin = Coenzyme A + N6'-Acetyltobramycin
